Organism: Phocaeicola vulgatus (strain ATCC 8482 / DSM 1447 / JCM 5826 / CCUG 4940 / NBRC 14291 / NCTC 11154) (Bacteroides vulgatus)

Sub-pathway: O-acetyl-L-homoserine from L-homoserine
Step 1 of 1: Homoserine O-acetyltransferase, gene metAA (BVU_2042), UniProt A6L1Z3, EC 2.3.1.31
  L-homoserine + acetyl-CoA = O-acetyl-L-homoserine + CoA [RHEA:13701]
  Location: Cytoplasm
  Function: Transfers an acetyl group from acetyl-CoA to L-homoserine, forming acetyl-L-homoserine.
  Evidence for the pathway: by sequence model

Pathway: L-methionine biosynthesis via de novo pathway (amino-acid biosynthesis) in Phocaeicola vulgatus (strain ATCC 8482 / DSM 1447 / JCM 5826 / CCUG 4940 / NBRC 14291 / NCTC 11154) (Bacteroides vulgatus).
